pyruvate fermentation to opines (MetaCyc pathway; reactions matched in BKMS-react)

- D-octopine dehydrogenase (EC 1.5.1.11): N2-(D-1-carboxyethyl)-L-arginine + NAD+ + H2O = L-arginine + pyruvate + NADH + H+
   note: natural substrates
   ids: KEGG R00562; MetaCyc 1.5.1.11-RXN; SABIO-RK 8873; BRENDA BR1282
- alanopine dehydrogenase (EC 1.5.1.17): 2,2'-iminodipropanoate + NAD+ + H2O = L-alanine + pyruvate + NADH + H+
   note: natural substrates
   ids: KEGG R00398; MetaCyc ALANOPINE-DEHYDROGENASE-RXN; BRENDA BR1287
- alanopine dehydrogenase (EC 1.5.1.17); Strombine dehydrogenase (EC 1.5.1.22); Opine dehydrogenase (EC 1.5.1.28): N-(carboxymethyl)-D-alanine + NAD+ + H2O = glycine + pyruvate + NADH + H+
   note: natural substrates
   ids: KEGG R00368; MetaCyc STROMBINE-DEHYDROGENASE-RXN; BRENDA BR1293
- Tauropine dehydrogenase (EC 1.5.1.23): tauropine + NAD+ + H2O = taurine + pyruvate + NADH + H+
   note: natural substrates
   ids: KEGG R01683; MetaCyc TAUROPINE-DEHYDROGENASE-RXN; BRENDA BR1294
- alanopine dehydrogenase (EC 1.5.1.17); beta-alanopine dehydrogenase (EC 1.5.1.26): beta-alanopine + NAD+ + H2O = beta-alanine + pyruvate + NADH + H+
   note: natural substrates
   ids: KEGG R00906; MetaCyc BETA-ALANOPINE-DEHYDROGENASE-RXN; BRENDA BR48040
Gene names in square brackets are Swiss-Prot proteins with that EC number.